Class: enzyme

Ligands:
1. R116010 (inhibitor, inhibition; pIC50 8.4; human; PMID 21521770)
2. compound 5 [PMID: 21838328] (inhibitor, inhibition, selective; pIC50 9.5; human; PMID 21838328)
3. liarozole (inhibitor, inhibition; pIC50 5.7; human; PMID 21521770)
4. talarozole (inhibitor, inhibition; human; PMID 21521770)

Target: CYP26A1
Family: CYP24, CYP26 and CYP27 families
Genes: human CYP26A1; mouse Cyp26a1; rat Cyp26a1